Reaction catalysed:
- trithionate + H2O = thiosulfate + sulfate + H(+)
Rhea reactions: trithionate + H2O = thiosulfate + sulfate + H(+) (RHEA:21884)

This is EC 3.12.1.1, trithionate hydrolase.
Class: Hydrolases (EC 3.-.-.-) > Acting on sulfur-sulfur bonds (EC 3.12.-.-) > Acting on sulfur-sulfur bonds (EC 3.12.1.-)
